Regulon: CadR-PbrR regulon
Species: Idiomarina baltica OS145
Database: RegPrecise 3
Biological process: Lead resistance; Cadmium resistance
Effector: Lead ion, (Pb2+); Cadmium, ion (Cd2+)
Regulator family: MerR
Regulator locus tag: OS145_01762, OS145_03753, OS145_03983
Regulog: CadR-PbrR - Alteromonadales
Regulator type: Transcription factor
Regulation mode: activator
Size: 10 genes in 3 operons
Method: comparative genomics reconstruction; positions are relative to the first gene's start codon

Regulated operons:
- czcD-lspA. Site: ACCTTATAGTAGCTTTATAGT at -61 (score 5.5). Genes: czcD (OS145_03758): Co/Zn/Cd efflux protein; lspA (OS145_03763): Lipoprotein signal peptidase (EC 3.4.23.36).
- czcD-lspA-OS145_01747-czcC-czcB-czcA. Site: ACCTTATAGTAGCTTTATAGT at -61 (score 5.5). Genes: czcD (OS145_01757): Co/Zn/Cd efflux protein; lspA (OS145_01752): Lipoprotein signal peptidase (EC 3.4.23.36); OS145_01747: hypothetical protein; czcC (OS145_01742): Heavy metal efflux RND outer membrane protein; czcB (OS145_01737): Heavy metal efflux RND transporter, membrane fusion protein; czcA (OS145_01732): Heavy metal efflux RND transmembrane protein.
- czcD2-lspA2. Site: ACCTTATAGTAGCTTTATAGT at -61 (score 5.5). Genes: czcD2 (OS145_03978): Co/Zn/Cd efflux protein; lspA2 (OS145_03973): Lipoprotein signal peptidase (EC 3.4.23.36).
